Ortholog: protein S100-A12
KEGG ortholog K23766
Symbol: S100A12

Pathways:
Cornified envelope formation (map04382)

Genes in model organisms:
Homo sapiens (human): S100A12

Cross-references:
TC: 8.A.81.1

References:
Yamamura T et al. Human CAAF1 gene--molecular cloning, gene structure, and chromosome mapping. Biochem Biophys Res Commun 221:356-60 (1996) PMID:8619860
